MNXR159628: 1,2-diacylglycerol 3-beta-D-glucose epimerase(n-C18 3)

Reaction: 3-D-glucosyl-1,2-Diacylglycerol (n-C18 3) = 1,2-Diacyl-3-beta-D-galactosyl-sn-glycerol (n-C18 3)
Not balanced or not checked.

The same reaction in each source database:
- BiGG MGDGE183_9_12_15 (1,2-diacylglycerol 3-beta-D-glucose epimerase(n-C18 3)): 1,2-Diacyl-3-beta-D-galactosyl-sn-glycerol (n-C18 3) = 3-D-glucosyl-1,2-Diacylglycerol (n-C18 3)
